UMP biosynthesis via de novo pathway in Salinispora tropica (strain ATCC BAA-916 / DSM 44818 / JCM 13857 / NBRC 105044 / CNB-440)

Class: Pyrimidine metabolism

Sub-pathway: (S)-dihydroorotate from bicarbonate
Step 2 of 3: Aspartate carbamoyltransferase catalytic subunit, gene pyrB (Strop_1853), UniProt A4X615, EC 2.1.3.2
  carbamoyl phosphate + L-aspartate = N-carbamoyl-L-aspartate + phosphate + H(+) [RHEA:20013]
  Evidence for the pathway: by sequence model

Sub-pathway: orotate from (S)-dihydroorotate (quinone route)
Step 1 of 1: Dihydroorotate dehydrogenase (quinone), gene pyrD (Strop_1857), UniProt A4X619, EC 1.3.5.2
  (S)-dihydroorotate + a quinone = orotate + a quinol [RHEA:30187]
  Cofactors: FMN
  Location: Cell membrane; Peripheral membrane protein
  Evidence for the pathway: by sequence model

Sub-pathway: UMP from orotate
Step 2 of 2: Orotidine 5'-phosphate decarboxylase, gene pyrF (Strop_1859), UniProt A4X621, EC 4.1.1.23
  orotidine 5'-phosphate + H(+) = UMP + CO2 [RHEA:11596]
  Evidence for the pathway: by sequence model
